Organism: Homo sapiens

Regulation collected from pathway and interaction resources:
ESR1 (Estrogen receptor) regulates transcription of [this gene product] [HTRIdb; PMID 18414489]
Binding partners, no direction known: POLG2 [HINT, IntAct, Lit-BM-17, SPIKE; PMID 16263719, 17762861, 19837034, 26056153, 26124101, 26496610, 33961781, 37202477, 38151585, 38787958, 17145710]

Intercellular roles and location: intracellular

Target: POLG
Identifier: P54098
Protein name: DNA polymerase subunit gamma-1